EC 4.2.3.44: isopimara-7,15-diene synthase

Reaction catalysed:
- (+)-copalyl diphosphate = isopimara-7,15-diene + diphosphate
Comments:
- The enzyme only gave isopimara-7,15-diene.
- Formerly EC 4.2.3.n9.
Class: Lyases (EC 4.-.-.-) > Carbon-oxygen lyases (EC 4.2.-.-) > Acting on phosphates (EC 4.2.3.-)
Rhea reactions: (+)-copalyl diphosphate = isopimara-7,15-diene + diphosphate (RHEA:26128)
Cofactors recorded on its proteins: Mg(2+) (4)
Pathways recorded on its proteins:
- Terpene metabolism; oleoresin biosynthesis (4)

Swiss-Prot proteins (4 in 4 organisms):
- Abies balsamea (Balsam fir) (Pinus balsamea): TPS-ISO (H8ZM71)
- Picea abies (Norway spruce) (Picea excelsa): TPS-ISO (Q675L5)
- Pinus banksiana (Jack pine) (Pinus divaricata): TPS-mISO1 (M4HXW5)
- Pinus contorta (Shore pine) (Lodgepole pine): TPS-mISO1 (M4HYP3)
